Pathway figure: The rationale for possible targeted therapies in CMTC
Paper: Cribriform morular thyroid carcinoma: Clinicopathological and molecular basis for both a preventive and therapeutic approach for a rare tumor (Review). Soledad Cameselle-García, et al. Oncol Rep. 2024 Sep;52(3). PMC11292300, F4
Possible Homo sapiens genes, matched automatically to the figure's text: AXIN1, APC, PTEN, PORCN, MTOR, RET, BRAF, MYC, CCND1, STAT3, ELK1, FOS

Caption: Schematic illustration of the rationale for possible targeted therapies in CMTC. Blocking the constitutive activation of the Wnt/β-catenin signaling pathway could play an essential role in the treatment of CMTC through the degradation of β-catenin by stabilizing Axin2 (tankyrase inhibitors), CK1 agonists (SSTC3), inhibitors targeting β-catenin-TFC transcription complex (LF3), CBP inhibitors, as well as porcupine inhibitors, but data on clinical efficacy and safety are still insufficient. E2 via ER would have a tumor-promoting role through the PI3K/AKT/mTOR and the RAS/RAF/MAPK signaling pathways, which would justify treatment with both antiestrogens (tamoxifen and aromatase inhibitors) and MKI inhibitors. The detection of additional somatic events (e.g. RET rearrangements) could be subsidiary to treatment with specific inhibitors. CMTC, morular cribriform thyroid carcinoma; E2, estrogens; ER, estrogen receptors; MKI, multikinase; TCF/LEF, T-cell factor/lymphoid enhancer factor; CTNNB1, β-catenin 1; CCND1, cyclin D1; APC, APC regulator of WNT signaling pathway; CK1, casein kinase 1; GSK3β, glycogen synthase kinase 3β; DVL, disheveled; CBP, cyclic adenosine monophosphate responsive element binding protein 1 binding protein; LRP5/6, low-density lipoprotein receptor-related protein 5/6; PI3K, phosphatidylinositol 3-kinase, AKT, serine/threonine kinase; mTOR, mechanistic target of rapamycin kinase; RAS, small GTPase; RAF, Raf-1 proto-oncogene, serine/threonine kinase; MAPK, mitogen-activated protein kinase
